RNF225 (Homo sapiens): relations recorded in Comparative Toxicogenomics Database

RNF225 is affected by Lactic Acid [PMID 30851411]; Licochalcone B [PMID 33647349]; aristolochic acid A [PMID 33212167]; methylisothiazolinone [PMID 31629900].